Inhibition of prostate cancer cell proliferation through statin use, and its impact on the HMG-CoA pathway
Statins and prostate cancer: role of cholesterol inhibition vs. prevention of small GTP-binding proteins. Mohana Roy, et al. Am J Cancer Res. 2011;1(4):542-561. PMC3186052, F6

Inhibition of prostate cancer cell proliferation through statin use, and its impact on the HMG-CoA pathway. Three possible mechanisms are indicated: cholesterol mediated pathways, farnesylated protein mediated pathways and, geranylgeranylated protein mediated pathways. Cholesterol is presumed to act through its assembly in lipid rafts, thereby activating PI3K/Akt, however, it also directly affects prostate cancer by mediating the production of testosterone, which in the prostate is converted to dihydrotestos-terone, a strong ligand for the androgen receptor (AR). At the same time, farnesyl pyrophosphosphates can regulate PCa progression by activating Ras GTPases, which need farnesylation for membrane binding and activation, whereas they also activate Rac and Rho GTPases, which require geranylgeranylation, and regulate cell motility, invasion and metastasis. Statins may reduce risk of advanced/aggressive PCa by inhibiting one or more of these pathways.

Text mining of the figure suggests these Homo sapiens genes: AR, RAC1, RHO
